RHEA:48196: heptadecanoyl-CoA + oxidized [electron-transfer flavoprotein] + H(+) = trans-2-heptadecenoyl-CoA + reduced [electron-transfer flavoprotein]

Left side:
- heptadecanoyl-CoA [heptadecanoyl-CoA(4−)]: CHEBI:74307; formula C38H64N7O17P3S, charge -4; SMILES CCCCCCCCCCCCCCCCC(=O)SCCNC(=O)CCNC(=O)[C@H](O)C(C)(C)COP(=O)([O-])OP(=O)([O-])OC[C@H]1O[C@@H](n2cnc3c(N)ncnc32)[C@H](O)[C@@H]1OP(=O)([O-])[O-]
- oxidized [electron-transfer flavoprotein]: GENERIC:10685; reactive part FAD (CHEBI:57692)
- H(+) [hydron]: CHEBI:15378; formula H, charge 1; SMILES [H+]
Right side:
- trans-2-heptadecenoyl-CoA [trans-2-heptadecenoyl-CoA(4−)]: CHEBI:77551; formula C38H62N7O17P3S, charge -4; SMILES CCCCCCCCCCCCCC/C=C/C(=O)SCCNC(=O)CCNC(=O)[C@H](O)C(C)(C)COP(=O)([O-])OP(=O)([O-])OC[C@H]1O[C@@H](n2cnc3c(N)ncnc32)[C@H](O)[C@@H]1OP(=O)([O-])[O-]
- reduced [electron-transfer flavoprotein]: GENERIC:10686; reactive part FADH2 (CHEBI:58307)
Reaction SMILES (left to right): CCCCCCCCCCCCCCCCC(=O)SCCNC(=O)CCNC(=O)[C@H](O)C(C)(C)COP(=O)([O-])OP(=O)([O-])OC[C@H]1O[C@@H](N2C=NC3=C2N=CN=C3N)[C@H](O)[C@@H]1OP(=O)([O-])[O-].CC1=CC2=C(C=C1C)N(C[C@H](O)[C@H](O)[C@H](O)COP(=O)([O-])OP(=O)([O-])OC[C@H]1O[C@@H](N3C=NC4=C3N=CN=C4N)[C@H](O)[C@@H]1O)C1=NC(=O)[N-]C(=O)C1=N2.[H+]>>CCCCCCCCCCCCCC/C=C/C(=O)SCCNC(=O)CCNC(=O)[C@H](O)C(C)(C)COP(=O)([O-])OP(=O)([O-])OC[C@H]1O[C@@H](N2C=NC3=C2N=CN=C3N)[C@H](O)[C@@H]1OP(=O)([O-])[O-].CC1=CC2=C(C=C1C)N(C[C@H](O)[C@H](O)[C@H](O)COP(=O)([O-])OP(=O)([O-])OC[C@H]1O[C@@H](N3C=NC4=C3N=CN=C4N)[C@H](O)[C@@H]1O)C1=C(N2)C(=O)NC(=O)N1
Status: approved, chemically balanced.

Enzymes curated in Swiss-Prot (3 proteins, 3 organisms):
- Homo sapiens (Human): ACAD9, Complex I assembly factor ACAD9, mitochondrial (Q9H845; physiological direction left-to-right; experimental; PMID:16020546, PMID:24158852)
- Mus musculus (Mouse): Acad9, Complex I assembly factor ACAD9, mitochondrial (Q8JZN5; physiological direction left-to-right; by similarity)
- Rattus norvegicus (Rat): Acad9, Complex I assembly factor ACAD9, mitochondrial (B1WC61; physiological direction left-to-right; by similarity)

Literature: PMID:16020546
